Cellobiose + Acceptor <=> G10590 + Reduced acceptor
KEGG reaction R06246

[Equation]
Cellobiose + Acceptor <=> G10590 + Reduced acceptor

[Compounds]
- Acceptor (C00028)
- Reduced acceptor (C00030)

[Enzymes]
- 1.1.3.26 Transferred to (EC 1.1.99.18)

[Comment]
- Same as: R01443
